NANS (Homo sapiens): relations recorded in Comparative Toxicogenomics Database
Pathway Commons computed the links between genes from records about chemicals. Many just mean that two genes share a chemical or a treatment in the cited papers.

NANS controls production of N-Acetylneuraminic Acid analog [PMID 27213289]; Neu5Ac [PMID 27213289].
NANS has its expression controlled by NOG [PMID 27188386].
NANS has its state changed by ABCC1 [PMID 12018890, 23052202, 26598702]; AQP7 [PMID 11972053, 32406909]; AQP9 [PMID 11972053, 15336539, 16968895, 19100828, 19341753, 23563754 and 3 more]; AS3MT [PMID 28537708, 32406909]; CSF3 [PMID 22940758, 26598702]; CTSL [PMID 23968587, 32406909]; GSTO1 [PMID 16930657, 32406909]; OGA; PNP [PMID 12928150, 19248796, 32406909]; SLC2A1 [PMID 17064664, 26598702]; SLCO1B1 [PMID 16479312, 32406909].
NANS is affected by 17beta-hydroxy-17-methylestra-4,9,11-trien-3-one [PMID 17152098]; 17beta-hydroxy-5alpha-androstan-3-one [PMID 29581250]; 2,4-dibromophenyl 2,4,6-tribromophenyl ether [PMID 31675489]; 3,3',5,5'-tetrabromobisphenol A [PMID 31675489]; 4,4'-sulfonyldiphenol [PMID 34186270]; Arsenic Trioxide [PMID 19364129, 25419056, 26598702]; CGP 52608 [PMID 28238834]; Delta(9)-tetrahydrocannabinol [PMID 29691375]; Resveratrol [PMID 23557933]; aflatoxin B1 [PMID 30157460]; all-trans-retinoic acid [PMID 17098229, 23724009]; aristolochic acid A [PMID 33212167]; arsenite(3-) [PMID 32406909]; bisphenol A [PMID 34186270, 37567409]; bisphenol F [PMID 34186270]; cadmium dichloride [PMID 24527689]; copper(II) sulfate [PMID 19549813]; crocidolite asbestos [PMID 29523930]; cyclosporin A [PMID 19770486, 20106945]; decabromodiphenyl ether [PMID 31675489]; diuron [PMID 35967413]; dorsomorphin [PMID 27188386]; doxorubicin [PMID 29803840]; entinostat [PMID 26272509, 27188386]; enzyme inhibitor [PMID 23301498].
NANS is affected by ivermectin [PMID 32959892]; lead(0) [PMID 33194959]; methyl methanesulfonate [PMID 23649840]; methylmercury chloride [PMID 28001369]; okadaic acid [PMID 19397276]; panobinostat [PMID 26272509, 27188386]; paracetamol [PMID 22230336, 29067470]; perfluorooctanoic acid [PMID 22609092]; sunitinib [PMID 31533062]; tamoxifen [PMID 17098229]; tanespimycin [PMID 31370342]; thapsigargin [PMID 22378314, 29453283]; trichostatin A [PMID 24935251, 26272509, 27188386]; tunicamycin [PMID 22378314, 29453283]; valproic acid [PMID 23179753, 24383497, 24935251, 25979313, 26272509, 27188386 and 1 more]; vorinostat [PMID 26272509, 27188386].
NANS is in a complex with G3BP1; RORA.